Pathway: Secondary metabolite biosynthesis
Organism: Aspergillus vadensis (strain CBS 113365 / IMI 142717 / IBT 24658)

Class: Secondary metabolite biosynthesis

Member: Malformin synthetase mlfA, gene mlfA, UniProt A0A319BQC1, EC 6.3.2.-
  Function: Nonribosomal peptide synthetase; part of the gene cluster that mediates the biosynthesis of malformins, cyclic pentapeptides with a disulfide bond between 2 consecutive cysteins, that show potential anti-tumor as well as antimalarial and antitrypanosomal properties (PubMed:30560908). The nonribosomal peptide synthetase mlfA is responsible of the formation of the cyclic pentapeptide (Probable). The malformin biosynthesis clusters in malformin-producing fungi also contain enzymes involved in the formation of the disulfide bond between the two consecutive cysteins within malformins, in addition to additional tailoring enzymes such as methyltransferases or oxidoreductases. They are also composed of up to 4 major facilitator superfamily transporters, and transcription factors probably involved in the regulation of the expression of those clusters (Probable).
  Evidence for the pathway: curator inference (PMID:30560908)
